A drug group

[Class]
  Neuropsychiatric agent
  DG01478  Dopamine antagonist

Name of this drug group: Tiotixene
KEGG drug group DG00895

[Members]
  D00374  Thiothixene (USP); Tiotixene (JAN)  <US>
  D02612  Thiothixene hydrochloride (USP)

[Comment]
  ATC code: N05AF04
